MNXR148332: 7beta-hydroxysteroid:NADP+ 7-oxidoreductase

Reaction: H(+) (MNXM1) + 7-Oxosteroid (MNXM726216) + NADPH (MNXM738702) = NADP(+) (MNXM5) + 7beta-Hydroxysteroid (MNXM735392)
Mass and charge balanced.
Compounds:
- H(+) (MNXM1; mnx:PROTON), H, charge 1, SMILES [H+]
- 7-Oxosteroid (MNXM726216; keggC:C01881), C19H30O, charge 0, SMILES CC12CCCC1C1C(=O)CC3CCCCC3(C)C1CC2
- NADPH (MNXM738702; chebi:57783), C21H26N7O17P3, charge -4, SMILES NC(=O)C1=CN([C@@H]2O[C@H](COP(=O)([O-])OP(=O)([O-])OC[C@H]3O[C@@H](N4C=NC5=C4N=CN=C5N)[C@H](OP(=O)([O-])[O-])[C@@H]3O)[C@@H](O)[C@H]2O)C=CC1
- NADP(+) (MNXM5; chebi:58349), C21H25N7O17P3, charge -3, SMILES NC(=O)C1=CC=C[N+]([C@@H]2O[C@H](COP(=O)([O-])OP(=O)([O-])OC[C@H]3O[C@@H](N4C=NC5=C4N=CN=C5N)[C@H](OP(=O)([O-])[O-])[C@@H]3O)[C@@H](O)[C@H]2O)=C1
- 7beta-Hydroxysteroid (MNXM735392; keggC:C02956), C19H32O, charge 0, SMILES CC12CCCC1C1C(CC2)C2(C)CCCCC2C[C@@H]1O
EC numbers: 1.1.1.201 (7beta-hydroxysteroid dehydrogenase (NADP(+)))

The same reaction in each source database:
- KEGG R03753 (7beta-hydroxysteroid:NADP+ 7-oxidoreductase): 7beta-Hydroxysteroid + NADP+ <=> 7-Oxosteroid + NADPH + H+
- ModelSEED rxn02665 (7beta-Hydroxysteroid:NADP+ 7-oxidoreductase; R03753): NADP + 7beta-Hydroxysteroid = NADPH + H+ + 7-Oxosteroid
